RHEA:64808: O-(2-aminoethyl)-L-serine + acetyl-CoA = O-(2-acetamidoethyl)-L-serine + CoA + H(+)

Left side:
- O-(2-aminoethyl)-L-serine [(2S)-2-ammonio-3-(2-ammonioethoxy)propanoate]: CHEBI:156137; formula C5H13N2O3, charge 1; SMILES [NH3+]CCOC[C@H]([NH3+])C(=O)[O-]
- acetyl-CoA [acetyl-CoA(4−)]: CHEBI:57288; formula C23H34N7O17P3S, charge -4; SMILES CC(=O)SCCNC(=O)CCNC(=O)[C@H](O)C(C)(C)COP(=O)([O-])OP(=O)([O-])OC[C@H]1O[C@@H](n2cnc3c(N)ncnc32)[C@H](O)[C@@H]1OP(=O)([O-])[O-]
Right side:
- O-(2-acetamidoethyl)-L-serine [(2S)-2-ammonio-3-(2-acetamidoethoxy)propanoate]: CHEBI:156138; formula C7H14N2O4, charge 0; SMILES CC(=O)NCCOC[C@H]([NH3+])C(=O)[O-]
- CoA [coenzyme A(4−)]: CHEBI:57287; formula C21H32N7O16P3S, charge -4; SMILES CC(C)(COP(=O)([O-])OP(=O)([O-])OC[C@H]1O[C@@H](n2cnc3c(N)ncnc32)[C@H](O)[C@@H]1OP(=O)([O-])[O-])[C@@H](O)C(=O)NCCC(=O)NCCS
- H(+) [hydron]: CHEBI:15378; formula H, charge 1; SMILES [H+]
Reaction SMILES (left to right): [NH3+]CCOC[C@H]([NH3+])C(=O)[O-].CC(=O)SCCNC(=O)CCNC(=O)[C@H](O)C(C)(C)COP(=O)([O-])OP(=O)([O-])OC[C@H]1O[C@@H](N2C=NC3=C2N=CN=C3N)[C@H](O)[C@@H]1OP(=O)([O-])[O-]>>CC(=O)NCCOC[C@H]([NH3+])C(=O)[O-].CC(C)(COP(=O)([O-])OP(=O)([O-])OC[C@H]1O[C@@H](N2C=NC3=C2N=CN=C3N)[C@H](O)[C@@H]1OP(=O)([O-])[O-])[C@@H](O)C(=O)NCCC(=O)NCCS.[H+]
Status: approved, chemically balanced.

Enzymes curated in Swiss-Prot (1 proteins, 1 organisms):
- Caenorhabditis elegans: D2023.4, Thialysine N-epsilon-acetyltransferase (O17731; physiological direction left-to-right; experimental; PMID:15283700)

Literature: PMID:15283700
